Reaction: O2 + 2-Oxoglutarate + (Pro-Glu-Pro-Pro-Ala)5 <-> CO2 + Succinate + 4-Hydroxyprolyl-peptide (SABIO-RK)

Arabidopsis thaliana: procollagen-proline dioxygenase (EC 1.14.11.2), P4H1 (Q9ZW86). Source: Cloning and characterization of a low molecular weight prolyl 4-hydroxylase from Arabidopsis thaliana. Effective hydroxylation of proline-rich, collagen-like, and hypoxia-inducible transcription factor alpha-like peptides (PMID 11976332).
  O2 + 2-Oxoglutarate + (Pro-Glu-Pro-Pro-Ala)5 => 4-Hydroxyprolyl-peptide + CO2 + Succinate; cofactor L-Ascorbate, Fe2+; recombinant; pH 7.8, 30 °C; concentration(2-Oxoglutarate) 0.0001 M, concentration(L-Ascorbate) 0.001 M, Km((Pro-Glu-Pro-Pro-Ala)5) 4e-06 M, concentration(Fe2+) 5e-05 M